Ortholog: two-component system, OmpR family, response regulator CpxR
KEGG ortholog K07662
Symbol: cpxR

Pathways
Cationic antimicrobial peptide (CAMP) resistance (map01503)
Two-component system (map02020)

Functional classification
KEGG Orthology (KO) > Brite Hierarchies > Protein families: signaling and cellular processes > Two-component system
Two-component system > OmpR family > CpxA-CpxR (envelope stress response)

Genes in model organisms
Escherichia coli K-12 MG1655: cpxR
Pseudomonas aeruginosa PAO1: PA3204

Cross-references
COG: COG0745
GO: 0000156

References
Weatherspoon-Griffin N et al. The CpxR/CpxA two-component regulatory system up-regulates the multidrug resistance cascade to facilitate Escherichia coli resistance to a model antimicrobial peptide. J Biol Chem 289:32571-82 (2014) PMID:25294881
